Organism: Staphylococcus aureus (strain MSSA476)

Regulator: Arginine repressor, gene argR (SAS1459), UniProt Q6G945
  Location: Cytoplasm
  Function: Regulates arginine biosynthesis genes.

Sub-pathway: L-ornithine and N-acetyl-L-glutamate from L-glutamate and N(2)-acetyl-L-ornithine (cyclic)
Step 1 of 1: Arginine biosynthesis bifunctional protein ArgJ, gene argJ (SAS0158), UniProt Q6GCU3, EC 2.3.1.35, 2.3.1.1
  N(2)-acetyl-L-ornithine + L-glutamate = N-acetyl-L-glutamate + L-ornithine [RHEA:15349]
  L-glutamate + acetyl-CoA = N-acetyl-L-glutamate + CoA + H(+) [RHEA:24292]
  Location: Cytoplasm
  Evidence for the pathway: by sequence model

Sub-pathway: N(2)-acetyl-L-ornithine from L-glutamate
Step 1 of 4: Arginine biosynthesis bifunctional protein ArgJ, gene argJ (SAS0158), UniProt Q6GCU3, EC 2.3.1.35, 2.3.1.1
  N(2)-acetyl-L-ornithine + L-glutamate = N-acetyl-L-glutamate + L-ornithine [RHEA:15349]
  L-glutamate + acetyl-CoA = N-acetyl-L-glutamate + CoA + H(+) [RHEA:24292]
  Location: Cytoplasm
  Function: Catalyzes two activities which are involved in the cyclic version of arginine biosynthesis: the synthesis of N-acetylglutamate from glutamate and acetyl-CoA as the acetyl donor, and of ornithine by transacetylation between N(2)-acetylornithine and glutamate.
  Evidence for the pathway: by sequence model
Step 2 of 4: Acetylglutamate kinase, gene argB (SAS0157), UniProt Q6GCU4, EC 2.7.2.8
  N-acetyl-L-glutamate + ATP = N-acetyl-L-glutamyl 5-phosphate + ADP [RHEA:14629]
  Location: Cytoplasm
  Function: Catalyzes the ATP-dependent phosphorylation of N-acetyl-L-glutamate.
  Evidence for the pathway: by sequence model
Step 3 of 4: N-acetyl-gamma-glutamyl-phosphate reductase, gene argC (SAS0159), UniProt Q6GCU2, EC 1.2.1.38
  N-acetyl-L-glutamate 5-semialdehyde + phosphate + NADP(+) = N-acetyl-L-glutamyl 5-phosphate + NADPH + H(+) [RHEA:21588]
  Location: Cytoplasm
  Function: Catalyzes the NADPH-dependent reduction of N-acetyl-5-glutamyl phosphate to yield N-acetyl-L-glutamate 5-semialdehyde.
  Evidence for the pathway: by sequence model

Sub-pathway: carbamoyl phosphate from bicarbonate
Step 1 of 1: Carbamoyl phosphate synthase small chain, gene carA (SAS1136), UniProt Q6GA11, EC 6.3.5.5
  hydrogencarbonate + L-glutamine + 2 ATP + H2O = carbamoyl phosphate + L-glutamate + 2 ADP + phosphate + 2 H(+) [RHEA:18633]
  L-glutamine + H2O = L-glutamate + NH4(+) [RHEA:15889]
  Evidence for the pathway: by sequence model
Step 1 of 1: Carbamoyl phosphate synthase large chain, gene carB (SAS1137), UniProt Q6GA10, EC 6.3.4.16, 6.3.5.5
  hydrogencarbonate + L-glutamine + 2 ATP + H2O = carbamoyl phosphate + L-glutamate + 2 ADP + phosphate + 2 H(+) [RHEA:18633]
  hydrogencarbonate + NH4(+) + 2 ATP = carbamoyl phosphate + 2 ADP + phosphate + 2 H(+) [RHEA:18029]
  Cofactors: Mg(2+), Mn(2+)
  Evidence for the pathway: by sequence model

Sub-pathway: L-arginine from L-ornithine and carbamoyl phosphate
Step 1 of 3: Ornithine carbamoyltransferase, gene argF (SAS1102), UniProt Q6GA45, EC 2.1.3.3
  carbamoyl phosphate + L-ornithine = L-citrulline + phosphate + H(+) [RHEA:19513]
  Location: Cytoplasm
  Function: Reversibly catalyzes the transfer of the carbamoyl group from carbamoyl phosphate (CP) to the N(epsilon) atom of ornithine (ORN) to produce L-citrulline.
  Evidence for the pathway: by sequence model
Step 2 of 3: Argininosuccinate synthase, gene argG (SAS0831), UniProt Q6GAW5, EC 6.3.4.5
  L-citrulline + L-aspartate + ATP = 2-(N(omega)-L-arginino)succinate + AMP + diphosphate + H(+) [RHEA:10932]
  Location: Cytoplasm
  Evidence for the pathway: by sequence model
Step 3 of 3: Argininosuccinate lyase, gene argH (SAS0830), UniProt Q6GAW6, EC 4.3.2.1
  2-(N(omega)-L-arginino)succinate = fumarate + L-arginine [RHEA:24020]
  Location: Cytoplasm
  Evidence for the pathway: by sequence model

Pathway: L-arginine biosynthesis (amino-acid biosynthesis) in Staphylococcus aureus (strain MSSA476).
